PPOX deficiency in heme biosynthesis
KEGG network element N00603, Homo sapiens
Type: Variant

[Definition]
Gly -- ALAS1/2 >> ALAD >> HMBS >> UROS >> UROD >> CPOX >> PPOX*

[Steps]
Step 1: Gly (Glycine) is processed by ALAS1/2 (ALAS1, ALAS2), then ALAD, then HMBS, then UROS, then UROD, then CPOX.
Step 2: The mutant PPOX* fails to act on the product of CPOX.

[Variants]
- 5498v1 (PPOX*)  PPOX deficiency

[Metabolites]
- Glycine (C00037)

[Genes]
- ALAS1; 5'-aminolevulinate synthase 1 (GeneID 211)
- ALAS2; 5'-aminolevulinate synthase 2 (GeneID 212)
- ALAD; aminolevulinate dehydratase (GeneID 210)
- HMBS; hydroxymethylbilane synthase (GeneID 3145)
- UROS; uroporphyrinogen III synthase (GeneID 7390)
- UROD; uroporphyrinogen decarboxylase (GeneID 7389)
- CPOX; coproporphyrinogen oxidase (GeneID 1371)
- PPOX; protoporphyrinogen oxidase (GeneID 5498)

[Network maps]
- Heme biosynthesis (nt06011)

[Pathways]
- Porphyrin and chlorophyll metabolism (hsa00860)

[Diseases]
- Porphyria (H01763)
- Hepatic porphyria (H00202)

[References]
- Deybach JC et al. Mutations in the protoporphyrinogen oxidase gene in patients with variegate porphyria. Hum Mol Genet 5:407-10 (1996) PMID:8852667
